Richards2016 - Genome-scale metabolic reconstruction of Methanococcus maripaludis (iMR539) (BioModels BIOMD0000001099): Protein Degradation
Organism: Methanococcus maripaludis
19 reactions and 2 genes.

1. aminopeptidase (rxn12636[c0])
   H+ + H2O + met-L-ala-L <-> L-Methionine + L-Alanine  (cytosol)
   Genes: MMP1204 or MMP1444

2. aminopeptidase (rxn12644[c0])
   H2O + ala-L-Thr-L <-> L-Alanine + L-Threonine  (cytosol)
   Genes: MMP1204 or MMP1444

3. aminopeptidase (rxn12640[c0])
   H2O + ala-L-glu-L <-> L-Alanine + L-Glutamate  (cytosol)
   Genes: MMP1204 or MMP1444

4. aminopeptidase (rxn12634[c0])
   H2O + gly-glu-L <-> Glycine + L-Glutamate  (cytosol)
   Genes: MMP1204 or MMP1444

5. aminopeptidase (rxn12637[c0]), EC 3.4.13.18
   H2O + gly-asp-L <-> L-Aspartate + Glycine  (cytosol)
   Genes: MMP1204 or MMP1444

6. Gly-Cys aminopeptidase (rxn12844[c0]), EC 3.4.11.2
   H2O + Gly-Cys <-> Glycine + L-Cysteine  (cytosol)
   Genes: MMP1204 or MMP1444

7. aminopeptidase (rxn12645[c0])
   H2O + gly-asn-L <-> Glycine + L-Asparagine  (cytosol)
   Genes: MMP1204 or MMP1444

8. Gly-Leu aminopeptidase (rxn12845[c0]), EC 3.4.11.2
   H2O + Gly-Leu <-> Glycine + L-Leucine  (cytosol)
   Genes: MMP1204 or MMP1444

9. aminopeptidase (rxn12641[c0]), EC 3.4.13.18
   H2O + L-alanylglycine <-> L-Alanine + Glycine  (cytosol)
   Genes: MMP1204 or MMP1444

10. membrane alanyl aminopeptidase (rxn00650[c0]), EC 3.4.11.2, 3.4.11.1, 3.4.11.23, 3.4.13.3
   H2O + Cys-Gly <-> Glycine + L-Cysteine  (cytosol)
   Genes: MMP1204 or MMP1444

11. aminopeptidase (rxn12646[c0]), EC 3.4.13.18
   H2O + Gly-Gln <-> Glycine + L-Glutamine  (cytosol)
   Genes: MMP1204 or MMP1444

12. Gly-Phe aminopeptidase (rxn12846[c0]), EC 3.4.11.2
   H2O + Gly-Phe <-> Glycine + L-Phenylalanine  (cytosol)
   Genes: MMP1204 or MMP1444

13. Gly-Try aminopeptidase (rxn12847[c0]), EC 3.4.11.2
   H2O + Gly-Tyr <-> Glycine + L-Tyrosine  (cytosol)
   Genes: MMP1204 or MMP1444

14. aminopeptidase (rxn12635[c0]), EC 3.4.13.18
   H2O + Gly-Met <-> L-Methionine + Glycine  (cytosol)
   Genes: MMP1204 or MMP1444

15. aminopeptidase (rxn12639[c0]), EC 3.4.13.18
   H2O + Ala-Gln <-> L-Alanine + L-Glutamine  (cytosol)
   Genes: MMP1204 or MMP1444

16. aminopeptidase (rxn12633[c0]), EC 3.4.13.18
   H2O + ala-L-asp-L <-> L-Alanine + L-Aspartate  (cytosol)
   Genes: MMP1204 or MMP1444

17. aminopeptidase (rxn12642[c0]), EC 3.4.13.18
   H2O + Ala-His <-> L-Alanine + L-Histidine  (cytosol)
   Genes: MMP1204 or MMP1444

18. aminopeptidase (rxn12638[c0])
   H2O + gly-pro-L -> H+ + Glycine + L-Proline  (cytosol)
   Genes: MMP1204 or MMP1444

19. aminopeptidase (rxn12643[c0]), EC 3.4.13.18
   H2O + Ala-Leu -> L-Alanine + L-Leucine  (cytosol)
   Genes: MMP1204 or MMP1444